iYali: Transport, ER membrane to mitochondrial membrane
Organism: Yarrowia lipolytica
4 reactions.

1. phosphatidate transport, ER membrane-mitochondrial membrane
   phosphatidate [endoplasmic reticulum membrane] <=> phosphatidate [mitochondrial membrane]
   Note: Collapsed lipid metabolism

2. phosphatidyl-L-serine transport, ER membrane-mitochondrial membrane
   phosphatidyl-L-serine [endoplasmic reticulum membrane] <=> phosphatidyl-L-serine [mitochondrial membrane]
   Note: Collapsed lipid metabolism

3. phosphatidylethanolamine transport, mitochondrial membrane-ER membrane
   phosphatidylethanolamine [mitochondrial membrane] <=> phosphatidylethanolamine [endoplasmic reticulum membrane]
   Note: Collapsed lipid metabolism

4. phosphatidylcholine transport, ER membrane-mitochondrial membrane
   phosphatidylcholine [endoplasmic reticulum membrane] <=> phosphatidylcholine [mitochondrial membrane]
   Note: Collapsed lipid metabolism